Pathway figure: Schematic representation explaining the network of DEPTOR, mTORC1, mTORC2, and lipogenesis/inflammation networks
Paper: DEPTOR-mTOR Signaling Is Critical for Lipid Metabolism and Inflammation Homeostasis of Lymphocytes in Human PBMC Culture. Qi-bing Xie, et al. J Immunol Res. 2017;2017:5252840. PMC5350400, F5
Text mining of the figure suggests these Homo sapiens genes: DEPTOR, RPTOR, EIF4EBP1, AKT1, AKT3, RPS6KB2, MTOR, AKT2, RPS6KB1

Caption: Schematic representation explaining the network of DEPTOR, mTORC1, mTORC2, and lipogenesis/inflammation networks. DEPTOR is a natural inhibitor of mTORC1 pathway. Overexpression of mTORC1 inhibitor DEPTOR may partly reduce mTORC1 activity but may not decrease lipogenesis and inflammation. Addition of AKT inhibitors may decrease lipogenesis and inflammation in DEPTOR overexpressed cells. Moreover, DEPTOR knockdown may activate mTORC1 and increase lipogenesis and inflammation.
